Pathway figure: Comparative Genomics of Flowering Time Pathways Using Brachypodium distachyon as a Model for the Temperate Grasses
Paper: Comparative Genomics of Flowering Time Pathways Using Brachypodium distachyon as a Model for the Temperate Grasses. Janet A. Higgins, et al. PLoS One. 2010;5(4):e10065. PMC2856676, Figure 1
Possible Homo sapiens genes, matched automatically to the figure's text: PRR7, PRR9, PRR5, CCA1, ELF4, PRR3, MSI1, CRY1, COP1, ELF3, CRY2, EFS, ID1, TOE1, MAF1, EHD1, AGL, CIB1, RFT1

Caption: Arrows show promoting effects, T-bars show repressing effects. Environmental cues are shown as lower case letters in square boxes; v is extended cold (vernalization); ld is long days; sd is short days; am is ambient (non-vernalizing) temperature. Genes are shown in italics and proteins in non-italics in ovals. Proteins are clearly involved at all stages but we make this distinction only in cases where separate controls are known to exist for transcription and protein function or stability. # indicates inhibition of protein function. The pathways were compiled from the following reviews , , , , , , , , , , , , , , , , plus individual articles referenced in the text. Box A. In Arabidopsis genes assigned to pathways are shown in colour (photoperiod pathway in green, vernalization pathway in blue, autonomous pathway in light blue). Flowering pathway integrators are shown in red. Triple headed arrows indicate activation by red or blue light. Box B. Rice genes identified as homologues of those in Arabidopsis are shown in black. Ambiguous homology is indicated with a question mark. Genes with published roles in photoperiod regulated flowering are shown in green and orthologues of pathway integrators in red. Box C. In the temperate grasses box Brachypodium genes identified as homologues of those of Arabidopsis or rice are shown in black. The VRN2 and CO3 genes from barley and wheat are also included. Genes with published roles in photoperiod or vernalization regulated flowering in barley or wheat are shown in green or blue, respectively, and orthologues of pathway integrators in red. In B and C likely orthologues of Arabidopsis genes are shown in equivalent positions within the figure (e.g. Hd1 is the rice orthologue of CO and Hd3a and RFT1 are rice orthologues of FT). and gives information on gene names and synonyms. Square brackets in box B show three maize genes with known flowering time effects. Notes: *1 TOC1 represses PRR9, PRR7 and PRR5 . *2 SUF4 interacts with FRI and FRL1. LD blocks SUF4 action to reduce FLC expression . *3 Cerdan and Chory identified PFT1 and proposed that it promotes flowering by a photoperiod independent pathway activating FT. The model here follows Wollenberg et al. who propose an alternative in which PFT1 acts by repressing Pfr phytochrome signalling. *4 SWR1 is a protein complex including SWC6, ARP6 and PIE1. *5 CO expression from phloem-specific promoters complements the co mutation, but expression from meristem-specific promoters does not. CO triggers flowering from the phloem by the cell-autonomous activation of FT expression . *6 High temperatures (27°C vs 23°C) in short days induce flowering by a mechanism that requires FT and gibberellic acid and likely involves MAF1 (FLM). High temperature induction of flowering is independent of the photoperiod pathway but is repressed by FLC and by autonomous pathway mutations that increase FLC levels . Kumar and Wigge showed that ambient temperature responses, including the activation of FT, involve the replacement of histone H2A.Z with H2A in nucleosomes. Mutation of ARP6 (part of the SWR1 complex) blocks this process. The late-flowering phenotype of dominant fwa mutants is caused by hypomethylation in the FWA locus leading to ectopic expression of a homeodomain leucine zipper (HD-ZIP) protein. The FWA protein interacts with FT protein and so ectopic expression of FWA delays flowering by impairing FT function . FWA is not expressed during the vegetative phase in wild type plants and normally has no role in flowering so homologues are not considered in this paper. *7 TWIN SISTER OF FT (TSF) is closely related to FT, is activated by CO, has a similar role in flowering and is repressed by SVP (; reviewed by , ). *8 Activation of AP1 and LFY requires two paralogous homeobox genes (PENNYWISE (PNY; aka BELLRINGER and REPLUMLESS) and POUND-FOOLISH (PNF)). Double null mutants express SOC1 and FUL but not AP1 or LFY. The double mutants can receive floral inductive signals but do not properly restructure the shoot apical meristem to make flowers , . *9 GI promotion of Hd1/CO is shown directly but could act through the FKF1/CDF route as in Arabidopsis. *10 Mayfield et al. found that 14-3-3 proteins physically interact with CO in Arabidopsis. *11 It is unclear if there is a direct connection between OsMADS50 and OsMADS14/15 as well as the connection via Edh1. *12 Ppd-H1 promotion of CO is shown directly but could act through the FKF1/CDF route as in Arabidopsis. *13 Downregulation of VRT2 by vernalization and a role in repressing VRN1 is proposed by Kane et al. , but is not supported by Trevaskis et al. so VRT2 is shown in two positions. *14 Shitsukawa et al. found that WSOC1 was expressed preferentially in leaves. Expression was not affected by photoperiod or vernalization but was upregulated in seedlings by a GA treatment. *15 X indicates an unknown target gene . Key to figures of phylogenetic trees A PRANK alignment of protein sequences (shown in the supplementary datasets) was used to construct phylogenetic trees using the neighbor-joining algorithm (subsequently NJ trees) with bootstrap support from 1000 iterations (values of ≥50% shown). Gene identifiers show the species as follows: At for Arabidopsis thaliana, Bradi for Brachypodium distachyon, Os for Orzya sativa (rice), Hv for Hordeum vulgare (barley), Ta for Triticum aestivum (bread wheat), Tm for Triticum monococcum (einkorn wheat), Sb for Sorghum bicolour (sorghum) and Zm for Zea mays (maize). Barley and wheat proteins are highly homologous and usually only one is shown. Gene names follow the identifiers where relevant to the text and genes with known flowering time roles are shown in colour following . In several instances we identified pairs of genes in grasses (paralogues) in segmental duplications (SegDup) which likely result from a grass whole genome duplication that predates the divergence of the rice, maize, sorghum, Brachypodium, barley and wheat lineages. These duplication events are shown as solid circles. Similarly, solid diamonds showduplication events in Arabidopsis; these are independent from the duplication event in the grasses. Boxed T shows tandem or closely arranged paralogues resulting from duplications within individual species. Where the protein belongs to a large family we show small clades containing genes of interest selected from analyses of whole families. The clades were identified either by using an online interrogatory tree of the transcription factor family using known flowering-time genes as query sequences or from the family trees shown in the supplementary material. Key to figures of segmental duplications In these figures the size and spacing of genes in the respective genomic sequences is shown to the physical scale indicated in each figure. The components of each half of the duplication are grouped under the bars at the top of the figure. For example, shows part of rice chromosome 3 which is colinear with part of Brachypodium chromosome 1 and is related to part of rice chromosome 7 by segmental duplication. This section of rice 7 is colinear with a separate section of Brachypodium 1. Identifiers and names of flowering-time genes and their homologues are shown, with colours following . Gene identifiers are also shown at the top and bottom of each segment to allow orientation to the respective genome browsers. The segmental duplications are recognized by conserved genes (black boxes connected by black lines). Some figures have grey boxes which show genes that are not conserved across the duplication in all species. Within these regions, other genes are conserved between species but not across the duplication (red boxes connected by red lines). These are deletion/insertion events that occurred after the duplication arose but before the divergence of the respective species. Genes in yellow are not conserved across species and represent candidates for deletion/insertion events that occurred after species divergence. Hypothetical genes and sequences annotated as transposons are excluded. In most cases the segmental duplications extend further than shown as we only use those portions that are relevant to the relationships of the flowering-time genes discussed in the text.
